Pathway: menaquinone biosynthesis
Organism: Escherichia coli (strain 55989 / EAEC)

Class: Quinol/quinone metabolism

Member: o-succinylbenzoate synthase, gene menC (EC55989_2509), UniProt B7LAS7, EC 4.2.1.113
  (1R,6R)-6-hydroxy-2-succinyl-cyclohexa-2,4-diene-1-carboxylate = 2-succinylbenzoate + H2O [RHEA:10196]
  Cofactors: a divalent metal cation
  Function: Converts 2-succinyl-6-hydroxy-2,4-cyclohexadiene-1-carboxylate (SHCHC) to 2-succinylbenzoate (OSB).
  Evidence for the pathway: by sequence model
Member: 2-succinyl-5-enolpyruvyl-6-hydroxy-3-cyclohexene-1-carboxylate synthase, gene menD (EC55989_2512), UniProt B7LAT0, EC 2.2.1.9
  isochorismate + 2-oxoglutarate + H(+) = 5-enolpyruvoyl-6-hydroxy-2-succinyl-cyclohex-3-ene-1-carboxylate + CO2 [RHEA:25593]
  Cofactors: Mg(2+), Mn(2+), thiamine diphosphate
  Function: Catalyzes the thiamine diphosphate-dependent decarboxylation of 2-oxoglutarate and the subsequent addition of the resulting succinic semialdehyde-thiamine pyrophosphate anion to isochorismate to yield 2-succinyl-5-enolpyruvyl-6-hydroxy-3-cyclohexene-1-carboxylate (SEPHCHC).
  Evidence for the pathway: by sequence model
Member: 2-succinyl-6-hydroxy-2,4-cyclohexadiene-1-carboxylate synthase, gene menH (EC55989_2511), UniProt B7LAS9, EC 4.2.99.20
  5-enolpyruvoyl-6-hydroxy-2-succinyl-cyclohex-3-ene-1-carboxylate = (1R,6R)-6-hydroxy-2-succinyl-cyclohexa-2,4-diene-1-carboxylate + pyruvate [RHEA:25597]
  Evidence for the pathway: by sequence model

Sub-pathway: menaquinol from 1,4-dihydroxy-2-naphthoate
Step 2 of 2: Ubiquinone/menaquinone biosynthesis C-methyltransferase UbiE, gene ubiE (EC55989_4310), UniProt B7L996, EC 2.1.1.163, 2.1.1.201
  a 2-demethylmenaquinol + S-adenosyl-L-methionine = a menaquinol + S-adenosyl-L-homocysteine + H(+) [RHEA:42640]
  a 2-methoxy-6-(all-trans-polyprenyl)benzene-1,4-diol + S-adenosyl-L-methionine = a 5-methoxy-2-methyl-3-(all-trans-polyprenyl)benzene-1,4-diol + S-adenosyl-L-homocysteine + H(+) [RHEA:28286]
  Evidence for the pathway: by sequence model
